Organism: Bos taurus
Type: enzyme
General function: Energy production and conversion
Specific function: Cytochrome c oxidase is the component of the respiratory chain that catalyzes the reduction of oxygen to water. Subunits 1-3 form the functional core of the enzyme complex. CO I is the catalytic subunit of the enzyme. Electrons originating in cytochrome c are transferred via the copper A center of subunit 2 and heme A of subunit 1 to the bimetallic center formed by heme A3 and copper B.

Pathways:
Energy metabolism; Oxidative phosphorylation

Associated metabolites:
Copper; Iron; Heme

Protein: Cytochrome c oxidase subunit 1 (gene COXI, UniProt A5YN12, BMDBP00039)